# SRP-independent targeting protein 1
KEGG ortholog K27163
Symbol: SND1

Pathways
* Protein export (map03060)

Functional classification
* KEGG Orthology (KO) > Brite Hierarchies > Protein families: signaling and cellular processes > Transporters
* Transporters > Other transporters > Others

Genes in model organisms
* Saccharomyces cerevisiae (budding yeast): SND1

Cross-references
* TC: 9.A.64.1

References
* Aviram N et al. The SND proteins constitute an alternative targeting route to the endoplasmic reticulum. Nature 540:134-138 (2016) PMID:27905431
